MNXR197872: S-Adenosyl-L-homocysteine:N-acetylserotonin O-methyltransferase

Reaction: S-adenosyl-L-homocysteine + H(+) + melatonin = S-adenosyl-L-methionine + N-acetylserotonin
Mass and charge balanced.
Compounds:
- S-adenosyl-L-homocysteine (MNXM1102167; chebi:57856), C14H20N6O5S, charge 0, SMILES NC1=NC=NC2=C1N=CN2[C@@H]1O[C@H](CSCC[C@H]([NH3+])C(=O)[O-])[C@@H](O)[C@H]1O
- H(+) (MNXM1; mnx:PROTON), H, charge 1, SMILES [H+]
- melatonin (MNXM726720; chebi:16796), C13H16N2O2, charge 0, SMILES COC1=CC2=C(C=C1)NC=C2CCNC(C)=O
- S-adenosyl-L-methionine (MNXM1363767; chebi:59789), C15H23N6O5S, charge 1, SMILES C[S+](CC[C@H]([NH3+])C(=O)[O-])C[C@H]1O[C@@H](N2C=NC3=C2N=CN=C3N)[C@H](O)[C@@H]1O
- N-acetylserotonin (MNXM731095; chebi:17697), C12H14N2O2, charge 0, SMILES CC(=O)NCCC1=CNC2=C1C=C(O)C=C2
EC numbers: 2.1.1.4 (acetylserotonin O-methyltransferase)

The same reaction in each source database:
- BiGG ACSRTNMT (S-Adenosyl-L-homocysteine:N-acetylserotonin O-methyltransferase): S-Adenosyl-L-homocysteine + H+ + Melatn c = S-Adenosyl-L-methionine + N-Acetylserotonin
- KEGG R03130 (S-adenosyl-L-homocysteine:N-acetylserotonin O-methyltransferase): S-Adenosyl-L-methionine + N-Acetylserotonin <=> S-Adenosyl-L-homocysteine + Melatonin
- MetaCyc ACETYLSEROTONIN-O-METHYLTRANSFERASE-RXN: S-adenosyl-L-methionine + N-acetyl-serotonin => H+ + S-adenosyl-L-homocysteine + melatonin
- Rhea 15573: N-acetylserotonin + S-adenosyl-L-methionine = melatonin + S-adenosyl-L-homocysteine + H(+)
- ModelSEED rxn02244 (S-Adenosyl-L-homocysteine:N-acetylserotonin O-methyltransferase; N-acetylserotonin O-methyltransferase; R03130; S-adenosyl-L-methionine:N-acetylserotonin O-methyltransferase; acetylserotonin O-methyltransferase; acetylserotonin methyltransferase; hydroxyindole O-methyltransferase; hydroxyindole methyltransferase): S-Adenosyl-L-methionine + N-Acetylserotonin = S-Adenosyl-homocysteine + H+ + Melatonin
- VMH ACSRTNMT: S-Adenosyl-L-methionine + N-acetylserotonin => h + S-Adenosyl-L-homocysteine + melatonin
